# Propericiazine (JAN)
KEGG drug D01485
Also called: Periciazine; Neuleptil (TN)

## Properties
Formula: C21H23N3OS
Exact mass: 365.1562
Mol weight: 365.49

## Efficacy
Antipsychotic, Dopamine D2 receptor antagonist

## Targets
DRD2
ADRA1
HTR2

## Pathways of the targets
Neuroactive ligand-receptor interaction (hsa04080)
Serotonergic synapse (hsa04726)
Dopaminergic synapse (hsa04728)

## Interactions
Drug interaction

## Class
Neuropsychiatric agent
DG01478  Dopamine antagonist
DG01474  Dopamine D2-receptor antagonist
DG03200  Antipsychotic agent
DG01905  Phenothiazine antipsychotics

## Classification
Anatomical Therapeutic Chemical (ATC) classification > N NERVOUS SYSTEM > N05 PSYCHOLEPTICS > N05A ANTIPSYCHOTICS > N05AC Phenothiazines with piperidine structure > N05AC01 Periciazine
Therapeutic category of drugs in Japan > 1  Agents affecting nervous system and sensory organs > 11  Agents affecting central nervous system > 117  Psychotropics > 1172  Phenothiazines
Drug groups > Neuropsychiatric agent > DG01478  Dopamine antagonist > DG01474  Dopamine D2-receptor antagonist
Drug groups > Neuropsychiatric agent > DG03200  Antipsychotic agent > DG01905  Phenothiazine antipsychotics
Target-based classification of drugs > G Protein-coupled receptors > Rhodopsin family > Adrenaline > ADRA1
Target-based classification of drugs > G Protein-coupled receptors > Rhodopsin family > Dopamine > DRD2
Target-based classification of drugs > G Protein-coupled receptors > Rhodopsin family > Serotonin > HTR2

## Comment
Phenothiazine derivative
Therapeutic category: 1172
ATC code: N05AC01
Product: D01485<JP>

## Cross-references
CAS: 2622-26-6
PubChem: 7848548
LigandBox: D01485
NIKKAJI: J3.392H
